Slc25a13 (MGI:MGI:1354721)
Organism: Mus musculus
Type: Gene Ontology causal activity model

Annotated activities:
- Slc25a13 has L-glutamate transmembrane transporter activity [mutant phenotype: PMID 14701727]
- Slc25a13 acts causally upstream of or within malate-aspartate shuttle (occurs in heart) [mutant phenotype: PMID 17213189]
- Slc25a13 acts causally upstream of or within aspartate transmembrane transport [mutant phenotype: PMID 14701727]
Other statements:
- Slc25a13 (located in mitochondrial inner membrane) [author statement supported by traceable reference: PMID 14701727]
- Slc25a13 (located in mitochondrion (part of brain)) [high throughput direct assay: PMID 14651853]
- Slc25a13 (located in mitochondrion (part of heart)) [high throughput direct assay: PMID 14651853]
- Slc25a13 (located in mitochondrion (part of heart)) [mutant phenotype: PMID 17213189]
- Slc25a13 (located in mitochondrion (part of liver)) [high throughput direct assay: PMID 14651853]
- Slc25a13 (located in mitochondrion (part of metanephros)) [high throughput direct assay: PMID 14651853]
- Slc25a13 (located in mitochondrion) [high throughput direct assay: PMID 18614015]